A KEGG ortholog group

Functional classification:
  KEGG Orthology (KO) > Brite Hierarchies > Protein families: signaling and cellular processes > Transporters
  Transporters > ABC transporters, prokaryotic type > Metallic cation, iron-siderophore and vitamin B12 transporters > Ferric hydroxamate/heme transporter

Name of this ortholog: ferric hydroxamate/heme transport system permease protein
KEGG ortholog K25289
Symbol: fhuG, ftsD, siuG

Genes in model organisms:
  Bacillus subtilis subsp. subtilis 168: fhuG

Cross-references:
  COG: COG0609
  TC: 3.A.1.14.7 3.A.1.14.14

References:
  Vines ED et al. Demonstration of the functional role of conserved Glu-Arg residues in the Staphylococcus aureus ferrichrome transporter. Biometals 27:143-53 (2014) doi:10.1007/s10534-013-9695-2
  Hanks TS et al. ABC transporter FtsABCD of Streptococcus pyogenes mediates uptake of ferric ferrichrome. BMC Microbiol 5:62 (2005) doi:10.1186/1471-2180-5-62
  Wang J et al. A novel iron transporter in Streptococcus iniae. J Fish Dis 36:1007-15 (2013) doi:10.1111/j.1365-2761.2012.01439.x
